EC 1.1.1.B18: L-1-amino-2-propanol dehydrogenase (BRENDA)
Synonyms: AADH, amino alcohol dehydrogenase, L-1-amino-2-propanol dehydrogenase, NADP+-dependent aminoalcohol dehydrogenase

Protein:
- aadh (A1IG83); Rhodococcus erythropolis, Rhodococcus erythropolis MAK154 [Kataoka 2008, Kataoka 2006, Yamamura 2018]
- aadh (A1IG83) (gene aadh); Rhodococcus erythropolis, Rhodococcus erythropolis MAK154 [Urano 2011]
- D6MMN3; Rhodococcus erythropolis, Rhodococcus erythropolis BCRC 10909 [Lin 2010]

Natural substrates and products:
- (2S)-2-(methylamino)-1-phenylpropan-1-one + NADPH + H+ -> (1S,2S)-2-(methylamino)-1-phenylpropan-1-ol + NADP+ (product: i.e. D-pseudoephedrine); Rhodococcus erythropolis, Rhodococcus erythropolis MAK154 [Urano 2011]

Substrates and products:
- no substrate: D-1-amino-2-propanol, 2-aminoethanol, 2-bromoethanol, 2-buten-1-ol, 2-propen-1-ol, 2-phenylethanol, 3-phenyl-1-propanol, 2,5-hexanediol, trimethyleneglycol, 1-nonanol, 1-decanol, 1-dodecanol, 2-butanol, 1,3-butanediol and 1,4-butanediol; Rhodococcus erythropolis, Rhodococcus erythropolis MAK154 [Kataoka 2006]
- (2S)-2-(methylamino)-1-phenylpropan-1-one + NADPH + H+ -> (1S,2S)-2-(methylamino)-1-phenylpropan-1-ol + NADP+ (diastereoselective reduction; product: i.e. d-psi-pseudoephedrine, molar reaction yields of 89.1% and more than 99% enantiomeric and diastereomeric excess); Rhodococcus erythropolis [Kataoka 2008]
- (2S)-2-(methylamino)-1-phenylpropan-1-one + NADPH + H+ -> (1S,2S)-2-(methylamino)-1-phenylpropan-1-ol + NADP+ (product: conversion with with more than 99% enantiomeric excess, 78% yield and a productivity of 3.9 mmol(S)-phenylepinephrine/l h in 12 h at 30°C and pH 7); Rhodococcus erythropolis, Rhodococcus erythropolis BCRC 10909 [Lin 2010]
- (2S)-2-(methylamino)-1-phenylpropan-1-one + NADPH + H+ <=> (1S,2S)-2-(methylamino)-1-phenylpropan-1-ol + NADP+; Rhodococcus erythropolis, Rhodococcus erythropolis MAK154 [Kataoka 2006]
- DL-1-amino-2-butanol + NADPH + H+ -> ? + NADP+ (95% of the activity with L-1-amino-2-propanol); Rhodococcus erythropolis, Rhodococcus erythropolis MAK154 [Kataoka 2006]
- DL-2-aminocyclohexanol + NADPH + H+ -> ? + NADP+ (50% of the activity with L-1-amino-2-propanol); Rhodococcus erythropolis, Rhodococcus erythropolis MAK154 [Kataoka 2006]
- L-1-amino-2-propanol + NADPH + H+ -> ? + NADP+ (best substrate); Rhodococcus erythropolis, Rhodococcus erythropolis MAK154 [Kataoka 2006]

Cofactors:
- NADP+; Rhodococcus erythropolis [Urano 2011]
- NADPH; Rhodococcus erythropolis [Urano 2011]
- NADPH (specific for NADPH); Rhodococcus erythropolis [Lin 2010]

Inhibitors (-):
- (1S,2S)-2-(methylamino)-1-phenylpropan-1-ol (product inhibition above 20 mg/ml); Rhodococcus erythropolis [Kataoka 2008]

Specific activity:
- 0.43 µmol/min/mg (pH 7.5, 43°C); Rhodococcus erythropolis [Kataoka 2006]

Function:
- OrfE is a negative regulator that represses gene aadh expression in the absence of 1-amino-2-propanol, analysis of enzyme regulation in tan OrfE-deficient mutant, overview; Rhodococcus erythropolis [Urano 2011]
- metabolism (the enzyme participates in aminoalcohol or aminoketone metabolism in the organism); Rhodococcus erythropolis [Urano 2011]

Expression:
- down-regulated (OrfE is a negative regulator that represses gene aadh expression in the absence of 1-amino-2-propanol); Rhodococcus erythropolis [Urano 2011]
- up-regulated (expression is induced on cultivation with aminoalcohols such as 1-amino-2-propanol, 1-amino-2-butanol and 2-aminocyclohexanol); Rhodococcus erythropolis [Kataoka 2006]
- up-regulated (the enzyme is induced by the addition of several aminoalcohols, such as 1-amino-2-propanol); Rhodococcus erythropolis [Urano 2011]

Variants:
- OrfE is a negative regulator that represses gene aadh expression in the absence of 1-amino-2-propanol. Construction of orfE disruption mutant and analysis of enzyme regulation in an OrfE-deficient mutant, overview; Rhodococcus erythropolis [Urano 2011]

Subunits:
- x * 26580, calculated; Rhodococcus erythropolis [Kataoka 2008]
- x * 26580, calcuulated, x * 30000, SDS-PAGE; Rhodococcus erythropolis [Lin 2010]
- tetramer (4 * 28500, SDS-PAGE); Rhodococcus erythropolis [Kataoka 2006]

Molecular weight:
- 105000 Da (gel filtration); Rhodococcus erythropolis [Kataoka 2006]
- 26580 Da (x * 26580, calculated); Rhodococcus erythropolis [Kataoka 2008]
- 26580 Da (x * 26580, calcuulated, x * 30000, SDS-PAGE); Rhodococcus erythropolis [Lin 2010]
- 28500 Da (4 * 28500, SDS-PAGE); Rhodococcus erythropolis [Kataoka 2006]
- 30000 Da (x * 26580, calcuulated, x * 30000, SDS-PAGE); Rhodococcus erythropolis [Lin 2010]

pH optimum:
- 7.5-8.5; Rhodococcus erythropolis [Kataoka 2006]
- 8 (assay at); Rhodococcus erythropolis [Kataoka 2008]

Temperature optimum:
- 37 °C (assay at); Rhodococcus erythropolis [Kataoka 2008]
- 43 °C (assay at); Rhodococcus erythropolis [Kataoka 2006]
- 55 °C; Rhodococcus erythropolis [Kataoka 2006]

Cloning:
- construction of Rhodococcus expression vectors, derived from the Rhodococcus/Escherichia coli shuttle vector pRET1102, to express aadh. The plasmid pRET1102 can be transformed into many actinomycete strains, including Rhodococcus erythropolis. The transformation efficiency for a species closely related to Rhodococcus erythropolis is higher than that for other actinomycete strains. Promoters of various strengths, hsp, 1200rep, and TRR, are obtained from Gram-positive bacteria. The activity of TRR is stronger than that of hsp and 1200rep. The aadh-expressing plasmid pRET1172 with TRR can be transformed into many actinomycete strains to increase their AADH production. The Rhodococcus expression vector, pRET11100, constructed by removing aadh from the pRET1172 plasmid may be useful for bioconversion; Rhodococcus erythropolis [Yamamura 2018]
- gene aadh, DNA and amino acid sequence determination and analysis, expression analysis; Rhodococcus erythropolis [Urano 2011]
- gene aadh, DNA and amino acid sequence determination and analysis, expression in Escherichia coli JM109 leading to a 10.4fold increase in specific activity as to catalysis of the reduction of (2S)-2-(methylamino)-1-phenylpropan-1-one, as compared with that of Rhodococcus erythropolis strain MAK154 induced by 1-amino-2-propanol. Coexpression of aadh with glucose dehydrogenase gene gdh as cofactor regeneration enzyme, and installation of a system for sufficient production of d-psi-pseudoephedrine from racemic (S)-1-phenyl-2-methylaminopropan-1-one; Rhodococcus erythropolis [Kataoka 2008]

Application:
- pharmacology (the enzyme produces double chiral aminoalcohols, which are used as pharmaceuticals. The Rhodococcus expression vector, pRET11100, constructed by removing aadh from the pRET1172 plasmid may be useful for bioconversion); Rhodococcus erythropolis [Yamamura 2018]
- synthesis (coversion of 1-(3-hydroxyphenyl)-2-(methylamino) ethanone to (S)-phenylephrine with with more than 99% enantiomeric excess, 78% yield and a productivity of 3.9 mmol(S)-phenylepinephrine/l h in 12 h at 30°C and pH 7. The (S)-phenylepinephrine, recovered from reaction mixture by precipitation at pH 11.3, can be converted to (R)-phenylepinephrine by Walden inversion reaction); Rhodococcus erythropolis [Lin 2010]

Names used:
- AADH; Rhodococcus erythropolis [Kataoka 2008, Urano 2011, Yamamura 2018]
- amino alcohol dehydrogenase; Rhodococcus erythropolis [Lin 2010]
- L-1-amino-2-propanol dehydrogenase; Rhodococcus erythropolis [Kataoka 2008]
- NADP+-dependent aminoalcohol dehydrogenase; Rhodococcus erythropolis [Urano 2011, Yamamura 2018]

References:
[Kataoka 2008] Kataoka, M.; Ishige, T.; Urano, N.; Nakamura, Y.; Sakuradani, E.; Fukui, S.; Kita, S.; Sakamoto, K.; Shimizu, S. Cloning and expression of the L-1-amino-2-propanol dehydrogenase gene from Rhodococcus erythropolis, and its application to double chiral compound production (2008), Appl. Microbiol. Biotechnol., 80, 597-604.
[Kataoka 2006] Kataoka, M.; Nakamura, Y.; Urano, N.; Ishige, T.; Shi, G.; Kita, S.; Sakamoto, K.; Shimizu, S. A novel NADP+-dependent L-1-amino-2-propanol dehydrogenase from Rhodococcus erythropolis MAK154: a promising enzyme for the production of double chiral aminoalcohols (2006), Lett. Appl. Microbiol., 43, 430-455.
[Lin 2010] Lin, W.; Chen, C.; Chen, H.; Hsu, W. Enantioselective synthesis of (S)-phenylephrine by whole cells of recombinant Escherichia coli expressing the amino alcohol dehydrogenase gene from Rhodococcus erythropolis BCRC 10909 (2010), Process Biochem., 45, 1529-1536.
[Urano 2011] Urano, N.; Kataoka, M.; Ishige, T.; Kita, S.; Sakamoto, K.; Shimizu, S. Genetic analysis around aminoalcohol dehydrogenase gene of Rhodococcus erythropolis MAK154: a putative GntR transcription factor in transcriptional regulation (2011), Appl. Microbiol. Biotechnol., 89, 739-746.
[Yamamura 2018] Yamamura, E.T. Construction of Rhodococcus expression vectors and expression of the aminoalcohol dehydrogenase gene in Rhodococcus erythropolis (2018), Biosci. Biotechnol. Biochem., 82, 1396-1403 .